Pathway: agmatine biosynthesis
Organism: Prochlorococcus marinus (strain AS9601)

Class: Amine and polyamine biosynthesis

Sub-pathway: agmatine from L-arginine
Step 1 of 1: Biosynthetic arginine decarboxylase, gene speA (A9601_00461), UniProt A2BNH3, EC 4.1.1.19
  L-arginine + H(+) = agmatine + CO2 [RHEA:17641]
  Cofactors: Mg(2+), pyridoxal 5'-phosphate
  Function: Catalyzes the biosynthesis of agmatine from arginine.
  Evidence for the pathway: by sequence model
